MNXR182997: reaction in the MetaNetX namespace

Reaction: UDP (MNXM1102128) + (GalNAc)1(GlcNAc)1(Ser/Thr)1 (MNXM174032) = UDP-N-acetyl-alpha-D-glucosamine (MNXM1104529) + N-Acetyl-alpha-D-galactosaminyl-polypeptide (MNXM7559)
Not balanced or not checked.

The same reaction in each source database:
- ModelSEED rxn39522: UDP-N-acetylglucosamine + Tn antigen = UDP + (GalNAc)1(GlcNAc)1(Ser/Thr)1
- ModelSEED rxn39523: UDP-N-acetylglucosamine + Tn antigen = UDP + (GalNAc)1(GlcNAc)1(Ser/Thr)1
